C-N bond construction through transition-metal catalytic strategy (Top), general pathway of organic synthesis mediated by TiO2 photocatalysis (Bottom)
Synthetic Approaches for C-N Bonds by TiO2 Photocatalysis. Dongge Ma, et al. Front Chem. 2019;7:635. PMC6759479, F1
